MNXR110354: R06565

Reaction: (3R)-vestitone (MNXM729355) = (-)-medicarpin (MNXM731364)
Not balanced or not checked.
Compounds:
- (3R)-vestitone (MNXM729355; chebi:16786), C16H14O5, charge 0, SMILES COC1=CC(O)=C([C@@H]2COC3=CC(O)=CC=C3C2=O)C=C1
- (-)-medicarpin (MNXM731364; chebi:100), C16H14O4, charge 0, SMILES COC1=CC=C2C(=C1)O[C@H]1C3=C(C=C(O)C=C3)OC[C@@H]21

The same reaction in each source database:
- KEGG R06565: (-)-Vestitone <=> Medicarpin
- ModelSEED rxn07117 (R06565): Vestitone = (-)-Medicarpin
